EC 3.4.22.63: caspase-10 (BRENDA) (part 1 of 2)
Reaction: strict requirement for Asp at position P1 and has a preferred cleavage sequence of Leu-Gln-Thr-Asp-/-Gly
Class: Hydrolases > Acting on peptide bonds (peptidases) > Cysteine endopeptidases
Synonyms: apoptotic protease Mch-4, C14.011, CASP10, caspase 10, caspase-10, caspase-10/b, caspase-10beta, FAS-associated death domain protein interleukin-1B-converting enzyme 2, FLICE2, ICE-like apoptotic protease 4, Mch4

Protein:
- Homo sapiens, Bos taurus, Xenopus laevis, no activity in Mus musculus [Garcia-Calvo 1998, Garcia-Calvo 1999, Chang 2000, Srinivasula 1996, Shikama 2003, Boatright 2004, Lecomte 2004, Kominami 2006, Zhu 2006, Milhas 2005, Takahashi 2006, Goepel 2004, Engels 2005, Filomenko 2006, Cerutti 2007, Nohara 2007, Hyer 2008, Pawar 2009, Li 2008, Su 2009, Xu 2008, Conrad 2010, Chen 2009, Kim 2009, Oh 2010]
- further papers [van Raam 2012, Muehlethaler-Mottet 2011, Lopez 2011, Meng 2010, Raulf 2014, Lisa-Santamaria 2012, Krug 2012, Cisterne 2014]
- A0A0G4APA6; Sebastes schlegelii [Elvitigala 2015]
- casp10 (Q0WYJ4); Paralichthys olivaceus [Kurobe 2007]
- CASP10 (Q92851); Homo sapiens [Fernandes-Alnemri 1996, Vincenz 1997, Ng P.W.; Porter A.G.; Janicke R.U. 1999, Wang J.; Zheng L.; Lobito A.; Chan F.K.; Dale J.; Sneller M.; Yao X.; Puck J.M.; Straus S.E.; Lenardo M.J. 1999, Wang 2007, Lisa-Santamaria 2009, Wachmann 2010, Mohr 2018, Horn 2017, Guo 2016]
- Casp10 (T1RRM8); Channa striata [Arockiaraj 2013]

Natural substrates and products:
- FLICE2 is a signaling caspase able to interact with the cell death receptors p55 and CD95 through the adapter molecule FADD; Homo sapiens [Vincenz 1997]
- Mch4 mediates the CrmA-insensitive apoptotic pathways, such as the DNA-damaging agents and staurosporine pathways; Homo sapiens [Srinivasula 1996]
- caspase-10 actively contributes to cytotoxic drug-induced apoptosis in leukemic cells. Caspase-10 activation does not occur at the level of a death-inducing signaling complex, nor in a Fas-associated death domain-dependent manner, but requires cytochrome c release from the mitochondria and the adapter molecule Apaf-1. Caspase-10 is activated downstream of caspase-9 and amplifies the caspase cascade by activating caspase-9 and caspase-3 in a feedback loop. Caspase-10 plays a role in cytotoxic drug-induced apoptosis downstream of the mitochondria; Homo sapiens [Filomenko 2006]
- caspase-10 is involved in RIG-I/Mda5-dependent antiviral immune responses, particularly inflammatory responses; Homo sapiens [Takahashi 2006]
- caspase-10 is involved in the early phase of advanced glycation end-product-induced pericyte apoptosis; Bos taurus [Lecomte 2004]
- caspase-10 mRNA level is increased by the treatment with sodium butyrate. Sodium butyrate may trigger apoptosis via the induction of the caspase-10 expression; Homo sapiens [Nohara 2007]
- caspase-10 sensitizes breast carcinoma cells to TNF-related apoptosis-inducing ligand-induced but not tumor necrosis factor-induced apoptosis in a caspase-3-dependent manner; Homo sapiens [Engels 2005]
- caspase-10/c is a truncated protein that is essentially a prodomain-only form of the caspase that lacks proteolytic activity in vitro but efficiently induces the formation of perinuclear filamentous structures and cell death in vivo, potential role of caspase-10/c in amplifying the apoptotic response to extracellular stimuli such as cytokines. Caspase-10/d is proteolytically active in vitro and also induces cell death ion vivo, although it is less active than Mch4. Possible role of caspase-10 family in the fetal development; Homo sapiens [Ng P.W.; Porter A.G.; Janicke R.U. 1999]
- caspase-8 has a role in a non-apoptotic or anti-apoptotic signaling pathway leading to NF-kappaB activation through RIP, NIK and IKKalpha; Homo sapiens [Shikama 2003]
- genetic alterations in caspase-10 may be causative or protective in autoimmune lymphoproliferative syndrome; Homo sapiens [Zhu 2006]
- inherited nonlethal caspase abnormalities cause pleiotropic apoptosis defects underlying autoimmunity in ALPS type II, caspase-10 mutations in Pt 11 and Pt 36 affect TRAIL-induced death of dendritic cells; Homo sapiens [Wang J.; Zheng L.; Lobito A.; Chan F.K.; Dale J.; Sneller M.; Yao X.; Puck J.M.; Straus S.E.; Lenardo M.J. 1999]
- spontaneous apoptosis requires the activation of caspase-10/b; Homo sapiens [Goepel 2004]
- the enzyme acts as initiator of apoptosis; Homo sapiens [Chang 2000]
- the splice variant caspase-10g (comprising five exons including exons 2-5 and a specific exon between exons 5 and 6 of the caspase-10 gene), a prodomain-only isoform of caspase-10, may play a regulatory role preferentially in the NF-kappaB pathway. Caspase-10g induces low level of apoptosis and has no effect on the caspase-10a-mediated cell apoptosis; Homo sapiens [Wang 2007]
- xCaspase-10beta can interact with other Xenopus initiator caspases via the conformational activity of its DED, xCaspase-10beta is involved in the early development of Xenopus embryos; Xenopus laevis [Kominami 2006]
- B cell lymphoma-2-interacting domain + H2O -> ? (caspase-10 can serve as an initiator caspase in Fas signaling leading to Bid processing, caspase cascade activation, and apoptosis); Homo sapiens [Milhas 2005]
- procaspase-3 + H2O -> caspase-3 + ?; Homo sapiens [Wachmann 2010]
- procaspase-7 + H2O -> caspase-7 + ?; Homo sapiens [Wachmann 2010]
- RIPK1 + H2O -> ?; Homo sapiens [Wachmann 2010]

Substrates and products:
- broad specificity towards pro-aspartate-specific cysteine proteases; Homo sapiens [Srinivasula 1996]
- Ac-IETD-4-trifluoromethylcoumarin-7-amide + H2O -> Ac-IETD + 7-amino-4-trifluoromethylcoumarin; Homo sapiens [Wachmann 2010]
- acetyl-Ala-Glu(OMe)-Val-Asp(OMe)-7-amido-4-methylcoumarin + H2O -> ?; Homo sapiens [Filomenko 2006]
- acetyl-Ala-Glu-Val-Asp-4-trifluoromethylcoumarin-7-amide + H2O -> acetyl-Ala-Glu-Val-Asp + 7-amino-4-trifluoromethylcoumarin; Homo sapiens [Nohara 2007]
- acetyl-aspartyl-glutamyl-valinyl-aspartyl-aminofluorocoumarin + H2O -> ?; Homo sapiens [Hyer 2008]
- acetyl-VEHD-7-amido-4-methylcoumarin + H2O -> acetyl-VEHD + 7-amino-4-methylcoumarin (the optimal tetrapeptide recognition motif is LEXD); Homo sapiens [Garcia-Calvo 1999]
- AEVD-4-nitroanilide + H2O -> AEVD + 4-nitroaniline; Channa striata [Arockiaraj 2013]
- B cell lymphoma-2-interacting domain + H2O -> ?; Xenopus laevis, Homo sapiens [Kominami 2006, Milhas 2005]
- BID + H2O -> ? (cleavage at sites LQTD/G and IEPD/S, for apical caspases); Homo sapiens [Wachmann 2010]
- CPP32 + H2O -> ?; Homo sapiens [Fernandes-Alnemri 1996]
- DEVD-4-nitroanilide + H2O -> DEVD + 4-nitroaniline; Homo sapiens [Muehlethaler-Mottet 2011]
- DEVD-7-amido-4-methylcoumarin + H2O -> DEVD + 7-amino-4-methylcoumarin; Homo sapiens [Fernandes-Alnemri 1996, Wang J.; Zheng L.; Lobito A.; Chan F.K.; Dale J.; Sneller M.; Yao X.; Puck J.M.; Straus S.E.; Lenardo M.J. 1999]
- Hsp90beta + H2O -> ? (Hsp90beta is cleaved by activated caspase-10 under UV-B irradiation at D278, P293, and D294); Homo sapiens [Chen 2009]
- MDIGAYPHFMPTNLAGDPY + H2O -> YPHFMPTNL + AYPHFMPTNL + YPHFMPTNLA + AYPHFMPTNLAG + AYPHFMPTNLAGD + DIGAYPHFMPTNLA + DIGAYPHFMPTNLAG + YPHFMPTNLAGDPY + IGAYPHFMPTNLAGD + MDIG + MDIGA + Met-Asp + Met + Tyr + Pro-Tyr + GDPY + DPY (product: quantitative product mass spectrometric analysis, overview); Homo sapiens [Lopez 2011]
- pro-Mch3 + H2O -> ? (cleaves the propeptide of Mch3 to generate a 33000 Da protein which is further processed to the 20000 Da band and the 12000 Da protein); Homo sapiens [Fernandes-Alnemri 1996]
- YVAD-7-amido-4-methylcoumarin + H2O -> YVAD + 7-amino-4-methylcoumarin; Homo sapiens [Fernandes-Alnemri 1996]
- YVAD-7-amido-4-methylcoumarin + H2O -> YVAD + 7-amino-4-methylcoumarin (less efficient cleavage than DEVD-7-amido-4-methylcoumarin); Homo sapiens [Wang J.; Zheng L.; Lobito A.; Chan F.K.; Dale J.; Sneller M.; Yao X.; Puck J.M.; Straus S.E.; Lenardo M.J. 1999]

Activators (+):
- caspase-10 is activated at the DISC, downstream of death-receptor signaling; Homo sapiens [van Raam 2012]
- in head and neck squamous cancer cell lines with low caspase-8 levels, Smac mimetics treatment induced caspase-10 activation; Homo sapiens [Raulf 2014]
- procaspase-10 is proteolytically activated to caspase-10, mechanism of activation and the role of the inter-subunit cleavage, overview. Caspase-10 follows the proximity-induced dimerization model for apical caspases. Chemically inducible dimerization fusions activate the wild-type but not the cleavage site mutant caspase-10; Homo sapiens [Wachmann 2010]
- proteolytic activation of caspase-10 is induced in apoptosis; Homo sapiens [Meng 2010]
- 2-(acetyloxy)benzoic acid 4-(nitrooxymethyl)-phenyl ester (i.e. para-NO-ASA, activates proteolytic enzyme activation. The compund inhibits the proliferation and induces cell death in acute lymphoblastic leukemia cell lines and patient samples); Homo sapiens [Cisterne 2014]
- caspase-8 (caspase-8 cleaves and activates caspase-10 directly); Homo sapiens [Chen 2009]
- FLICE-like inhibitory protein i.e. FLIPL, activation occurs independently of cleavage of either the caspase or FLIPL; Homo sapiens [Boatright 2004]
- FLIPL protein (heterodimerization with the long isoform of cFLIP, FLIPL, leads to activation of caspase-10. The heterodimer of caspase-10 with FLIPL still can cleave Bid and induce intrinsic apoptosis); Homo sapiens [van Raam 2012]
- Sodium citrate (activates the wild-type enzyme up to 500fold and the D297A mutant 100fold at up to 1.0 M, is inhibitory above probably due to precipitation); Homo sapiens [Wachmann 2010]

Inhibitors (-):
- no inhibition by WEHD-CHO and YVAD-CHO; Homo sapiens [Lopez 2011]
- acetyl-AEVD-aldehyde; Homo sapiens [Garcia-Calvo 1998]
- acetyl-DEVD-aldehyde; Homo sapiens [Garcia-Calvo 1998]
- acetyl-IETD-aldehyde; Homo sapiens [Garcia-Calvo 1998]
- acetyl-WEHD-aldehyde; Homo sapiens [Garcia-Calvo 1998]
- acetyl-YVAD-aldehyde; Homo sapiens [Garcia-Calvo 1998]
- benzyloxycarbonyl-AEVD-fluoromethylketone; Homo sapiens [Filomenko 2006]
- benzyloxycarbonyl-AEVD-fluoromethylketone (caspase-10 inhibitor); Homo sapiens [Chen 2009]
- benzyloxycarbonyl-AEVD-fluoromethylketone (specific caspase-10 inhibitor); Homo sapiens [Conrad 2010]
- benzyloxycarbonyl-IETD-fluoromethylketone (caspase-8/caspase-10 inhibitor); Homo sapiens [Conrad 2010]
- benzyloxycarbonyl-Ile-Glu-Thr-Asp-fluoromethylketone; Homo sapiens [Goepel 2004]
- benzyloxycarbonyl-Val-Ala-Asp-fluoromethylketone; Xenopus laevis [Kominami 2006]
- CBZ-VAD-trifluoromethylketone (pancaspase inhibitor); Homo sapiens [Raulf 2014]
- cowpox serpin CrmA; Homo sapiens [Garcia-Calvo 1998]
- cowpox serpin CrmA (poorly inhibited); Homo sapiens [Srinivasula 1996]
- CrmA (caspase-10 is more resistant than caspase-8, EC 3.4.22.61, to the caspase inhibitor); Homo sapiens [Muehlethaler-Mottet 2011]
- DEVD-aldehyde; Homo sapiens [Fernandes-Alnemri 1996]
- DEVD-CHO; Homo sapiens [Lopez 2011]
- Z-AEVD-fluoromethylketone (a caspase-10 inhibitor); Homo sapiens [Meng 2010]
- Z-VAD-fluoromethylketone (a caspase-family inhibitor); Homo sapiens [Meng 2010]
- Z-VAD-fluoromethylketone (caspase-10 is more resistant than caspase-8, EC 3.4.22.61, to the caspase inhibitor); Homo sapiens [Muehlethaler-Mottet 2011]

Ki:
- 0.000012 mM for acetyl-DEVD-aldehyde (pH 7.5, 25°C); Homo sapiens [Garcia-Calvo 1998]
- 0.000014 mM for DEVD-aldehyde (pH 7.5); Homo sapiens [Fernandes-Alnemri 1996]
- 0.000017 mM for cowpox serpin CrmA (pH 7.5); Homo sapiens [Garcia-Calvo 1998]
- 0.000027 mM for acetyl-IETD-aldehyde (pH 7.5, 25°C); Homo sapiens [Garcia-Calvo 1998]
- 0.00032 mM for acetyl-AEVD-aldehyde (pH 7.5, 25°C); Homo sapiens [Garcia-Calvo 1998]
- 0.00033 mM for acetyl-WEHD-aldehyde (pH 7.5, 25°C); Homo sapiens [Garcia-Calvo 1998]
- 0.000408 mM for acetyl-YVAD-aldehyde (pH 7.5, 25°C); Homo sapiens [Garcia-Calvo 1998]

KM:
- 0.042 mM for acetyl-VEHD-7-amido-4-methylcoumarin (at pH 7.0 and pH 7.5); Homo sapiens [Garcia-Calvo 1999]
- 0.071 mM for DEVD-7-amido-4-methylcoumarin; Homo sapiens [Wang J.; Zheng L.; Lobito A.; Chan F.K.; Dale J.; Sneller M.; Yao X.; Puck J.M.; Straus S.E.; Lenardo M.J. 1999]
- 0.13 mM for DEVD-7-amido-4-methylcoumarin (pH 7.5); Homo sapiens [Fernandes-Alnemri 1996]
- 0.15 mM for YVAD-7-amido-4-methylcoumarin (pH 7.5); Homo sapiens [Fernandes-Alnemri 1996]

Specific activity:
- 0.0025 µmol/min/mg (purified recombinant enzyme, pH not specified in the publication, 37°C); Channa striata [Arockiaraj 2013]

Function:
- autophagy is associated to human caspase-10-induced cell death in yeast, a specific process that depends on an intact MAPK pathway, the Factor-arrest (Far) protein family, and the autophagy machinery, overview. Far11 coordinates a death-promoting signal and regulates both autophagy and the DNA damage response. The expression of human caspase-10 in Saccharomyces cerevisiae activates an intracellular death signal that depends on the Far protein complex. Expression of initiator caspase-10 is toxic in yeast and induces a lethal phenotype with most of the principal hallmarks of apoptosis and autophagy, which include the production of ROS, chromatin condensation, phosphatidylserine externalization, and increased vacuolization. The MAP kinases Fus3, Kss1, and Slt2 are activated after the expression of caspase-10 in yeast cells; Homo sapiens [Lisa-Santamaria 2012]
- isozymes caspase-10B and -10A/B are protected from CHX-mediated degradation by lactacystin treatment; Homo sapiens [Muehlethaler-Mottet 2011]
- residue D297 is essential for autocleavage, while even though the sequence surrounding D319 is compatible for cleavage by caspase-10, its location close to the compact core makes it unavailable for cleavage; Homo sapiens [Wachmann 2010]
- the heterodimer of caspase-10 with FLIPL still can cleave Bid and induce intrinsic apoptosis; Homo sapiens [van Raam 2012]
- evolution (human caspase-10 and caspase-8, EC 3.4.22.61, are highly homologous in their protein sequence, 46% identical in the catalytic domain, and their genes are on the same region of human chromosome 2q33-34 suggesting that they have a common ancestor); Homo sapiens [Wachmann 2010]
- evolution (initiator and executioner caspases, the pro-apoptotic members of the caspase family are subdivided in the initiators of apoptosis, i.e. caspases-8, -9 and -10 in humans, and the executioners of apoptosis, caspase-3, -6 and -7, phylogenetic tree of all the human caspases, overview. The initiators have a relatively large N-terminal dimerization domain, either a death effector domain, caspases-8 and -10, or a structurally related caspase recruitment domain, caspase-9. Caspase-18 and the ancestor of -8 and -10 called caspase-810 in this schematic are still found in fishes. Later on in evolution, caspase-8 and -10 branched off from caspase-810); Homo sapiens [van Raam 2012]
- malfunction (addition of a caspase-10 inhibitor totally blocks PTK7-knockdown-induced apoptosis); Homo sapiens [Meng 2010]
- malfunction (apoptosis is totally prevented when caspase-10 is specifically inhibited in the cells); Homo sapiens [Krug 2012]
- malfunction (caspase-10 silencing in neuroblastoma is cell-type related. Downregulation of individual or all caspase-10 isoforms in SH-EP cells does not affect TRAIL sensitivity); Homo sapiens [Muehlethaler-Mottet 2011]
- malfunction (mutations or deficiencies in caspase-10 are associated with autoimmune lymphoproliferative syndrome); Homo sapiens [van Raam 2012]
- metabolism (apoptosis is a form of programmed cell death that requires members of a family of aspartate-specific cysteine proteases, called caspases, to both initiate and execute the apoptotic phenotype); Homo sapiens [Wachmann 2010]
- physiological function (Smac mimetic-induced cell death is associated with caspase-10 activation and is Bid-independent, suggesting that in the absence of caspase-8, caspase-10 mediates response to Smac mimetics, overview); Homo sapiens [Raulf 2014]
- physiological function (activation of caspase-10 in apoptosis is induced by PTK7 knockdown. Caspase-10 may play a critical role in PTK7-knockdown-induced apoptosis, downstream of mitochondria. The intrinsic pathway, i.e. mitochondria pathway, involves a decrease in mitochondrial membrane potential and release of cytochrome, overview); Homo sapiens [Meng 2010]
- physiological function (apoptosis is dependent on caspase-10 in association with the formation of the death-inducing signaling complex (DISC) incorporating pro-caspase-10 and tumor necrosis factor receptor 1 (TNF-R1), the process is ligand-independent); Homo sapiens [Cisterne 2014]
- physiological function (caspase-10 activation is important in the initiation phase of apoptosis); Homo sapiens [Kim 2009]
- physiological function (caspase-10 is an initiator caspase of proinflammatory and apoptotic pathways induced by vaccinia infection. The processing of a short vaccinia virus-encoded antigen can take place by a proteasome-independent pathway involving initiator caspase-5 and -10, which generate antigenic peptides recognized by CD8+ T lymphocytes. Each enzyme can use the degradation products of the other as substrate for new cleavages, indicating concerted endoproteolytic activity of caspase-5 and -10, EC 3.4.22.58 and EC 3.4.22.63); Homo sapiens [Lopez 2011]
- physiological function (caspase-10 is the key initiator caspase involved in tributyltin-mediated apoptosis in immune cells. Caspase-10 is recruited by the TRAIL-R2 receptor); Homo sapiens [Krug 2012]
- physiological function (caspase-10 negatively regulates caspase-8-mediated cell death. Caspase-10 reduces death-inducing signaling complex DISC association and activation of caspase-8. Caspase-10 does not compete with caspase-8 for binding to adaptor protein FADD. Caspase-8 is required upstream of both regulator cFLIP and caspase-10 and DISC formation critically depends on the scaffold function of caspase-8. Caspase-10 rewires DISC signaling to NF-kappaB activation/cell survival and the catalytic activity of caspase-10, and caspase-8, is redundant in gene induction); Homo sapiens [Horn 2017]
- physiological function (flunarizine triggers apoptosis in Jurkat cells via FADD-independent activation of caspase-10); Homo sapiens [Conrad 2010]
- physiological function (individual caspase-10 isoforms play distinct and opposing roles in the initiation of death receptor-mediated tumour cell apoptosis in several tumour cell types. Distinct caspase-10 isoforms induce opposed apoptotic signals in NB cells. Isozymes caspase-10A and -10D strongly increase tumour necrosis factor-related apoptosis-inducing ligand, i.e. TRAIL, and FasL sensitivity, whereas caspase-10B or -10G have no effect or are weakly anti-apoptotic. The unique C-terminal end of caspase-10B is responsible for its degradation by the ubiquitin-proteasome pathway and for its lack of pro-apoptotic activity compared with caspase-10A and -10D. Functional comparison to caspase-8, EC 3.4.22.61, overview. Caspase-10A or -10D isoforms can substitute for caspase-8 in the initiation extrinsic apoptosis); Homo sapiens [Muehlethaler-Mottet 2011]
- physiological function (prodeath role for both cleaved and uncleaved caspase-10); Homo sapiens [Wachmann 2010]
- physiological function (the apoptosis-inducing complex FADDosome is driven by ATR-dependent caspase-10 upregulation. During FADDosome-induced apoptosis, FLICE-inhibitory protein cFLIPL is ubiquitinated by TRAF2, leading to its degradation and subsequent adaptor protein FADD-dependent caspase-8 activation. Cancer cells lacking caspase-10, TRAF2 or ATR switch from this cell-autonomous suicide to a more effective, autocrine/paracrine mode of apoptosis initiated by a different complex, the FLIPosome. It leads to processing of cFLIPL to cFLIPp43, TNF-alpha production and consequently, contrary to the FADDosome, p53-independent apoptosis); Homo sapiens [Mohr 2018]
- physiological function (the enzyme is involved in immunity reactions against infection by Aphanomyces invadans and bacteria Aeromonas hydrophila); Channa striata [Arockiaraj 2013]

References:
[Garcia-Calvo 1998] Garcia-Calvo, M.; Peterson, E.P.; Leiting, B.; Ruel, R.; Nicholson, D.W.; Thornberry, N.A. Inhibition of human caspases by peptide-based and macromolecular inhibitors (1998), J. Biol. Chem., 273, 32608-32613.
[Garcia-Calvo 1999] Garcia-Calvo, M.; Peterson, E.P.; Rasper, D.M.; Vaillancourt, J.P.; Zamboni, R.; Nicholson, D.W.; Thornberry, N.A. Purification and catalytic properties of human caspase family members (1999), Cell Death Differ., 6, 362-369.
[Chang 2000] Chang, H.Y.; Yang, X. Proteases from cell suicide: functions and regulation of caspases (2000), Microbiol. Mol. Biol. Rev., 64, 821-846.
[Fernandes-Alnemri 1996] Fernandes-Alnemri, T.; Armstrong, R.C.; Krebs, J.F.; Srinivasula, S.M.; Wang, L.; Bullrich, F.; Fritz, L.C.; Trapani, J.A.; Tomaselli, K.J.; Litwack, G.; Alnemri, E.S. In vitro activation of CPP32 and Mch3 by Mch4, a novel human apoptotic cysteine protease containing two FADD-like domains (1996), Proc. Natl. Acad. Sci. USA, 93, 7464-7469.
[Srinivasula 1996] Srinivasula, S.M.; Ahmad, M.; Fernandes-Almeri, T.; Liwack, G.; Alnemri, E.S. Molecular ordering of the Fas-apoptotic pathway: the fas/APO-1 protease Mch5 is a CrmA-inhibitable protease that activates multiple Ced-3/ICE-like cysteien proteases (1996), Proc. Natl. Acad. Sci. USA, 93, 14486-14491.
[Vincenz 1997] Vincenz, C.; Dixit, V.M. Fas-associated death domain protein interleukin-1beta-converting enzyme 2 (FLICE2), an ICE/Ced-3 homologue, is proximally involved in CD95- and p55-mediated death signaling (1997), J. Biol. Chem., 272, 6578-6583.
[Ng P.W.; Porter A.G.; Janicke R.U. 1999] Ng P.W.; Porter A.G.; Janicke R.U. Molecular cloning and characterization of two novel pro-apoptotic isoforms of caspase-10 (1999), J. Biol. Chem., 274, 10301-10308.
[Shikama 2003] Shikama, Y.; Yamada, M.; Miyashita, T. Caspase-8 and caspase-10 activate NF-kappaB through RIP, NIK and IKKalpha kinases (2003), Eur. J. Immunol., 33, 1998-2006.
[Wang J.; Zheng L.; Lobito A.; Chan F.K.; Dale J.; Sneller M.; Yao X.; Puck J.M.; Straus S.E.; Lenardo M.J. 1999] Wang J.; Zheng L.; Lobito A.; Chan F.K.; Dale J.; Sneller M.; Yao X.; Puck J.M.; Straus S.E.; Lenardo M.J. Inherited human caspase 10 mutations underlie defective lymphocyte and dendritic cell apoptosis in autoimmune lymphoproliferative syndrome type II (1999), Cell, 98, 47-58.
[Boatright 2004] Boatright, K.M.; Deis, C.; Denault, J.B.; Sutherlin, D.P.; Salvesen, G.S. Activiation of caspases-8 and -10 by FLIP L (2004), Biochem. J., 382, 651-657.
[Lecomte 2004] Lecomte, M.; Denis, U.; Ruggiero, D.; Lagarde, M.; Wiernsperger, N. Involvement of caspase-10 in advanced glycation end-product-induced apoptosis of bovine retinal pericytes in culture (2004), Biochim. Biophys. Acta, 1689, 202-211.
[Kominami 2006] Kominami, K.; Takagi, C.; Kurata, T.; Kitayama, A.; Nozaki, M.; Sawasaki, T.; Kuida, K.; Endo, Y.; Manabe, N.; Ueno, N.; Sakamaki, K. The initiator caspase, caspase-10beta, and the BH-3-only molecule, Bid, demonstrate evolutionary conservation in Xenopus of their pro-apoptotic activities in the extrinsic and intrinsic pathways (2006), Genes Cells, 11, 701-717.
[Zhu 2006] Zhu, S.; Hsu, A.P.; Vacek, M.M.; Zheng, L.; Schaeffer, A.A.; Dale, J.K.; Davis, J.; Fischer, R.E.; Straus, S.E.; Boruchov, D.; Saulsbury, F.T.; Lenardo, M.J.; Puck, J.M. Genetic alterations in caspase-10 may be causative or protective in autoimmune lymphoproliferative syndrome (2006), Hum. Genet., 119, 284-294.
[Milhas 2005] Milhas, D.; Cuvillier, O.; Therville, N.; Clave, P.; Thomsen, M.; Levade, T.; Benoist, H.; Segui, B. Caspase-10 triggers Bid cleavage and caspase cascade activation in FasL-induced apoptosis (2005), J. Biol. Chem., 280, 19836-19842.
[Takahashi 2006] Takahashi, K.; Kawai, T.; Kumar, H.; Sato, S.; Yonehara, S.; Akira, S. Roles of caspase-8 and caspase-10 in innate immune responses to double-stranded RNA (2006), J. Immunol., 176, 4520-4524.
[Goepel 2004] Goepel, F.; Weinmann, P.; Schymeinsky, J.; Walzog, B. Identification of caspase-10 in human neutrophils and its role in spontaneous apoptosis (2004), J. Leukocyte Biol., 75, 836-843.
[Engels 2005] Engels, I.H.; Totzke, G.; Fischer, U.; Schulze-Osthoff, K.; Jaenicke, R.U. Caspase-10 sensitizes breast carcinoma cells to TRAIL-induced but not tumor necrosis factor-induced apoptosis in a caspase-3-dependent manner (2005), Mol. Cell. Biol., 25, 2808-2818.
[Filomenko 2006] Filomenko, R.; Prevotat, L.; Rebe, C.; Cortier, M.; Jeannin, J.F.; Solary, E.; Bettaieb, A. Caspase-10 involvement in cytotoxic drug-induced apoptosis of tumor cells (2006), Oncogene, 25, 7635-7645.
[Wang 2007] Wang, H.; Wang, P.; Sun, X.; Luo, Y.; Wang, X.; Ma, D.; Wu, J. Cloning and characterization of a novel caspase-10 isoform that activates NF-kB activity (2007), Biochim. Biophys. Acta, 1770, 1528-1537.
[Cerutti 2007] Cerutti, E.; Campagnoli, M.F.; Ferretti, M.; Garelli, E.; Crescenzio, N.; Rosolen, A.; Chiocchetti, A.; Lenardo, M.J.; Ramenghi, U.; Dianzani, U. Co-inherited mutations of Fas and caspase-10 in development of the autoimmune lymphoproliferative syndrome (2007), BMC Immunol., 8, 28.
[Kurobe 2007] Kurobe, T.; Hirono, I.; Kondo, H.; Yamashita, M.; Aoki, T. Molecular cloning, expression, and functional analysis of caspase-10 from Japanese flounder Paralichthys olivaceus (2007), Fish Shellfish Immunol., 23, 1266-1274.
[Nohara 2007] Nohara, K.; Yokoyama, Y.; Kano, K. The important role of caspase-10 in sodium butyrate-induced apoptosis (2007), Kobe J. Med. Sci., 53, 265-273.
[Lisa-Santamaria 2009] Lisa-Santamaria, P.; Neiman, A.M.; Cuesta-Marban, A.; Mollinedo, F.; Revuelta, J.L.; Jimenez, A. Human initiator caspases trigger apoptotic and autophagic phenotypes in Saccharomyces cerevisiae (2009), Biochim. Biophys. Acta, 1793, 561-571.
[Hyer 2008] Hyer, M.L.; Shi, R.; Krajewska, M.; Meyer, C.; Lebedeva, I.V.; Fisher, P.B.; Reed, J.C. Apoptotic activity and mechanism of 2-cyano-3,12-dioxoolean-1,9-dien-28-oic-acid and related synthetic triterpenoids in prostate cancer (2008), Cancer Res., 68, 2927-2933.
[Pawar 2009] Pawar, P.; Ma, L.; Byon, C.H.; Liu, H.; Ahn, E.Y.; Jhala, N.; Arnoletti, J.P.; McDonald, J.M.; Chen, Y. Molecular mechanisms of tamoxifen therapy for cholangiocarcinoma: role of calmodulin (2009), Clin. Cancer Res., 15, 1288-1296.
[Li 2008] Li, C.; Zhao, H.; Hu, Z.; Liu, Z.; Wang, L.E.; Gershenwald, J.E.; Prieto, V.G.; Lee, J.E.; Duvic, M.; Grimm, E.A.; Wei, Q. Genetic variants and haplotypes of the caspase-8 and caspase-10 genes contribute to susceptibility to cutaneous melanoma (2008), Hum. Mutat., 29, 1443-1451.
[Su 2009] Su, H.C. The technological transformation of patient-driven human immunology research (2009), Immunol. Res., 43, 167-171.
[Xu 2008] Xu, B.; Zhou, Z.G.; Li, Y.; Wang, L.; Yang, L.; Zhou, B.; Liu, H.Y.; Song, J.M.; Zeng, Y.J.; Wang, R.; Shen, X.G.; Sun, X.F. Clinicopathological significance of caspase-8 and caspase-10 expression in rectal cancer (2008), Oncology, 74, 229-236.
[Conrad 2010] Conrad, D.M.; Furlong, S.J.; Doucette, C.D.; West, K.A.; Hoskin, D.W. The Ca2+ channel blocker flunarizine induces caspase-10-dependent apoptosis in Jurkat T-leukemia cells (2010), Apoptosis, 15, 597-607.
[Chen 2009] Chen, H.; Xia, Y.; Fang, D.; Hawke, D.; Lu, Z. Caspase-10-mediated heat shock protein 90beta cleavage promotes UVB irradiation-induced cell apoptosis (2009), Mol. Cell. Biol., 29, 3657-3664.
[Kim 2009] Kim, M.S.; Oh, J.E.; Min, C.K.; Lee, S.; Chung, N.G.; Yoo, N.J.; Lee, S.H. Mutational analysis of CASP10 gene in acute leukaemias and multiple myelomas (2009), Pathology, 41, 484-487.
[Oh 2010] Oh, J.E.; Kim, M.S.; Ahn, C.H.; Kim, S.S.; Han, J.Y.; Lee, S.H.; Yoo, N.J. Mutational analysis of CASP10 gene in colon, breast, lung and hepatocellular carcinomas (2010), Pathology, 42, 73-76.
[Wachmann 2010] Wachmann, K.; Pop, C.; van Raam, B.J.; Drag, M.; Mace, P.D.; Snipas, S.J.; Zmasek, C.; Schwarzenbacher, R.; Salvesen, G.S.; Riedl, S.J. Activation and specificity of human caspase-10 (2010), Biochemistry, 49, 8307-8315.
[van Raam 2012] van Raam, B.J.; Salvesen, G.S. Proliferative versus apoptotic functions of caspase-8 hetero or homo: the caspase-8 dimer controls cell fate (2012), Biochim. Biophys. Acta, 1824, 113-122.
[Muehlethaler-Mottet 2011] Muehlethaler-Mottet, A.; Flahaut, M.; Bourloud, K.B.; Nardou, K.; Coulon, A.; Liberman, J.; Thome, M.; Gross, N. Individual caspase-10 isoforms play distinct and opposing roles in the initiation of death receptor-mediated tumour cell apoptosis (2011), Cell Death Dis., 2, e125.
[Lopez 2011] Lopez, D.; Jimenez, M.; Garcia-Calvo, M.; Del Val, M. Concerted antigen processing of a short viral antigen by human caspase-5 and -10 (2011), J. Biol. Chem., 286, 16910-16913.
[Meng 2010] Meng, L.; Sefah, K.; ODonoghue, M.B.; Zhu, G.; Shangguan, D.; Noorali, A.; Chen, Y.; Zhou, L.; Tan, W. Silencing of PTK7 in colon cancer cells: caspase-10-dependent apoptosis via mitochondrial pathway (2010), PLoS ONE, 5, e14018.
[Raulf 2014] Raulf, N.; El-Attar, R.; Kulms, D.; Lecis, D.; Delia, D.; Walczak, H.; Papenfuss, K.; Odell, E.; Tavassoli, M. Differential response of head and neck cancer cell lines to TRAIL or Smac mimetics is associated with the cellular levels and activity of caspase-8 and caspase-10 (2014), Br. J. Cancer, 111, 1955-1964.
[Arockiaraj 2013] Arockiaraj, J.; Gnanam, A.J.; Muthukrishnan, D.; Pasupuleti, M.; Milton, J.; Singh, A. An upstream initiator caspase 10 of snakehead murrel Channa striatus, containing DED, p20 and p10 subunits: molecular cloning, gene expression and proteolytic activity (2013), Fish Shellfish Immunol., 34, 505-513.
[Lisa-Santamaria 2012] Lisa-Santamaria, P.; Jimenez, A.; Revuelta, J.L. The protein factor-arrest 11 (Far11) is essential for the toxicity of human caspase-10 in yeast and participates in the regulation of autophagy and the DNA damage signaling (2012), J. Biol. Chem., 287, 29636-29647.
[Krug 2012] Krug, H.F. Caspase-10 is the key initiator caspase involved in tributyltin-mediated apoptosis in human immune cells (2012), J. Toxicol., 2012, 395482.
[Cisterne 2014] Cisterne, A.; Baraz, R.; Khan, N.I.; Welschinger, R.; Basnett, J.; Fung, C.; Rizos, H.; Bradstock, K.F.; Bendall, L.J. Silencer of death domains controls cell death through tumour necrosis factor-receptor 1 and caspase-10 in acute lymphoblastic leukemia (2014), PLoS ONE, 9, e103383.
[Mohr 2018] Mohr, A.; Deedigan, L.; Jencz, S.; Mehrabadi, Y.; Houlden, L.; Albarenque, S.M.; Zwacka, R.M. Caspase-10 a molecular switch from cell-autonomous apoptosis to communal cell death in response to chemotherapeutic drug treatment (2018), Cell Death Differ., 25, 340-352 .
[Horn 2017] Horn, S.; Hughes, M.A.; Schilling, R.; Sticht, C.; Tenev, T.; Ploesser, M.; Meier, P.; Sprick, M.R.; MacFarlane, M.; Leverkus, M. Caspase-10 negatively regulates caspase-8-mediated cell death, switching the response to CD95L in favor of NF-kappaB activation and cell survival (2017), Cell Rep., 19, 785-797 .
[Elvitigala 2015] Elvitigala, D.A.; Whang, I.; Jung, H.B.; Lim, B.S.; Nam, B.H.; Lee, J. Molecular delineation of a caspase 10 homolog from black rockfish (Sebastes schlegelii) and its transcriptional regulation in response to pathogenic stress (2015), Gene, 570, 288-294 .
[Guo 2016] Guo, W.; Dong, A.; Pan, X.; Lin, X.; Lin, Y.; He, M.; Zhu, B.; Jin, L.; Yao, R. Role of caspase-10 in the death of acute leukemia cells (2016), Oncol. Lett., 12, 1623-1629 .